Gene list: JONES-RHOADES_RE1_DN
Species: Arabidopsis thaliana
Database: PlantGSEA
Description: Dif1 down-regulated genes (TableS5 PubmedID:17937500)
Collection: Literature

Genes (380):
AT2G23970, AT1G53282, AT3G28980, AT5G36360, AT5G52975, GAT1_2.1, AT3G48950, AT2G21655, AT5G18990, AT5G34885, AT5G36380, AT5G36739, AT2G02490, AT3G05460, ANNAT1, AT2G47280, AT5G36400, AT1G45221, AT2G03933, AT3G11990, AT4G19645, EC1.2, AT1G17780, AT1G47450, AT3G43480,
AT2G14378, AT1G57760, AT5G16453, AT3G10780, AT4G17505, CDR1, LCR80, AT5G34887, AT5G36390, AT1G11362, AT4G32090, AT5G34908, AT2G20595, AT1G31450, LCR48, AT5G36430, AT5G11940, LURE1.4, GGT2, AT5G58412, QRT3, AT5G36500, AT3G30385, AT1G56385, AT3G25160,
MYB98, AT2G23900, AT4G35725, SUC9, AT5G36440, AT5G07225, AT2G06090, AT1G56418, AT3G30383, SWEET8, AT5G28000, AT3G14820, AT4G10220, AT4G13261, AT5G35405, AT2G04037, AT5G19172, AT5G60945, AT1G58055, AT5G34882, AT5G58820, AT3G21620, AT5G36310, AT3G57850, AT4G17718,
AT5G09500, AT1G45215, AT5G36662, AT1G09880, AT2G12475, AT3G05975, AT4G08875, AT2G28680, AT5G34905, AT3G01331, AT1G11730, AT5G60964, AT2G15180, AT3G24068, ENODL11, AT4G28775, AT5G16230, AT3G14040, AT4G13955, AT4G02655, AT2G21465, AT1G30974, AT5G44495, AT5G04347, AT3G46840,
AT1G26796, AT3G55680, LCR56, AT5G55132, AT4G09464, AT1G09510, AT3G49307, AT3G24510, AT4G20800, AT5G12060, QRT2, LCR54, EXP26, AT5G42232, AT1G06030, LURE1.3, AT3G43470, AT5G36738, AT1G50325, AT2G03290, AT5G36520, AT5G36658, AT1G11510, AT3G50020, AT1G10745,
AT3G17080, AT1G30814, AT1G32280, AT1G31530, AT1G10455, ZIP2, AT2G27315, AT2G04045, MES16, AT1G68907, AT5G19175, AT4G17860, AT1G73610, AT3G10890, AT5G36420, AT5G42895, AT2G28010, AT4G23350, AT2G23142, AT5G03930, AT5G25950, AT1G77525, AT5G36540, AT5G18407, AT1G40087,
AT5G60553, AT4G15040, LURE1.2, LCR36, AT5G65370, AT2G43860, AT5G36659, RALFL28, LCR47, AT5G36410, AT1G13755, FIS2, AT1G06020, LCR65, AT3G02670, AT4G09465, TBL42, AT3G01323, AT3G49300, TBL43, AT2G21727, AT3G30247, AT1G56553, AT2G04041, DD18,
AT4G24974, AT2G40995, RALFL5, AT5G52605, AT1G30972, AT5G34881, AT3G42565, LCR63, AT1G09370, CYP71A23, AT3G57310, AT4G15053, AT3G17230, LCR59, AT3G59260, CYP96A10, AT3G55254, ENODL7, AT2G35615, LCR45, AT5G42955, AT5G42957, AT4G13263, LCR50, ORP1B,
AT2G24205, AT5G48515, LCR55, AT5G23212, AT3G04545, LCR64, RALFL29, AT5G60380, AT1G04645, AT2G25482, AT5G60000, AT5G63063, AT4G08869, AT2G01240, AT1G52415, sks7, EC1.3, AT4G24975, AT3G46850, EC1.4, AT2G38255, AT5G51105, AT1G10588, AT4G08025, AT3G30540,
AT5G50050, ASHH4, AT1G01305, DD46, PME38, PDX1.1, AT5G53742, AT5G04047, ANNAT8, AT5G36320, AT3G03828, LURE1.1, AT1G63522, AT5G24316, AT5G36340, RALFL10, AT5G23035, MEA, AT3G46270, AT1G69818, LCR49, AT2G02515, AT5G36657, DD11, SBT4.13,
AT1G57775, AT5G42567, AT1G14455, AT2G39540, NAC095, MIOX4, AT5G46950, AT1G52910, AT2G36695, SYTB, AT3G44115, AT1G57777, AT5G36450, AT1G68905, EXPA22, AT1G51240, AT3G01185, AT1G24570, AT1G74010, AT4G09466, AT3G57840, AT2G04031, AT2G35250, AT4G16460, AT5G20260,
LCR43, AT3G29797, AT5G38710, GH9B12, AT1G77093, AT5G58830, AT4G07515, AT1G35537, GA2OX7, AT1G65352, AT5G08315, OPT8, AT5G36350, AT2G25185, AT5G04350, AT1G49715, AT5G52965, AT3G01327, AT5G18403, LCR19, NIT2, AT2G24693, AT3G04540, AT1G14755, AT5G50423,
AT1G56415, AT1G59835, AT5G34883, AT2G30220, AT2G20070, AT3G48205, LURE1.5, AT5G46960, AT4G19380, AT5G36460, AT5G45910, AT4G14276, AT2G03040, LCR38, SCRL6, AT3G17150, RALFL14, EC1.5, AT2G34890, AT5G36490, AT5G52130, AT3G01322, AT4G03945, SCRL26, AT3G55252,
BGLU44, AT5G09370, GolS6, AT3G01328, AT3G17225, AT5G27238, AT1G56620, AT2G15185, TBL41, AT3G30387, ELIP2, AT5G48595, AT3G10900, AT1G70030, AT5G22970, CYP71A25, IGMT5, EC1.1, AT5G63087, AT3G54925, AT1G26795, AT5G37474, AT4G23882, AT5G36480, AT4G09462,
ENODL12, AT4G17713, AT2G20597, AT3G55665, ABCB9, AT4G35165, LCR86, FWA, AT2G18938, AT4G23360, AT5G36470, SDC, AT3G56610, AT5G36550, AT5G36370, AT1G47780, AT5G36661, AT4G09467, CRP4, AT1G32763, AT2G36325, MES10, UBC31, AT1G47470, AT3G24065,
AT2G37540, AT4G38700, AT1G45223, AT5G54062, AT5G27495
